Necroptosis (SMP0570184)

Organism: Homo sapiens
Category: Signaling

Summary:
Necroptosis is initiated by the activation of death receptors such as TNF receptors (TNFRSF1A and TNFRSF10A) and FAS (TNFRSF6). When these receptors are activated by their ligands, they recruit FADD and activate RIPK1. RIPK1 can then engage with RIPK3, forming the RIPK1-RIPK3 complex, which is crucial for driving necroptosis. Additionally, the MLKL protein is activated via phosphorylation by the RIPK1-RIPK3 complex. Once phosphorylated, MLKL translocates to the plasma membrane, where it disrupts membrane integrity, leading to the characteristic features of necroptosis, such as cell swelling, membrane rupture, and release of intracellular contents. Moreover, interferons, such as interferon alpha, can also influence necroptotic signaling through the JAK1-STAT1 pathway, contributing to inflammation and immune responses. The TRPM7 ion channel is also implicated in necroptosis by mediating calcium influx, which can further activate necroptotic pathways.

Proteins:
Tumor necrosis factor (TNF, P01375); Tumor necrosis factor receptor superfamily member 1A (TNFRSF1A, P19438); Caspase-8 (CASP8, Q14790)

Genes in the diagram:
TNFSF10, TNFRSF10A, RIPK1, FASLG, FAS, FADD, IFNA1, IFNAR1, IFNAR2, JAK1, STAT1, TRADD, TRAF2, RIPK3, MLKL, TRPM7, PELI1

Compounds and other labels in the diagram:
Apoptosis; Calcium; Ligand; Magnesium; Phosphate; Sodium

References:
PMID 8612133, PMID 14702039, PMID 14574404, PMID 7528780, PMID 7826947, PMID 7980502, PMID 1713127, PMID 1375228